MNXR175633: phosphatidylglycerol phosphatase

Reaction: L-1-PHOSPHATIDYL-GLYCEROL-P (MNXM527695) + H2O (WATER) = L-1-PHOSPHATIDYL-GLYCEROL (MNXM730280) + phosphate (MNXM9)
Mass and charge balanced.
Compounds:
- L-1-PHOSPHATIDYL-GLYCEROL-P (MNXM527695; seedM:cpd27341), C8H11O13P2*2, charge -3, SMILES [*]C(=O)OC[C@H](COP(=O)([O-])OC[C@@H](O)COP(=O)([O-])[O-])OC([*])=O
- H2O (WATER; mnx:WATER), H2O, charge 0, SMILES [H]O[H]
- L-1-PHOSPHATIDYL-GLYCEROL (MNXM730280; seedM:cpd27340), C8H12O10P*2, charge -1, SMILES [*]C(=O)OC[C@H](COP(=O)([O-])OC[C@@H](O)CO)OC([*])=O
- phosphate (MNXM9; chebi:43474), HO4P, charge -2, SMILES [H]OP(=O)([O-])[O-]
EC numbers: 3.1.3.27 (phosphatidylglycerophosphatase)

The same reaction in each source database:
- ModelSEED rxn20526 (phosphatidylglycerol phosphatase; PGP phosphatase; PGPPHOSPHA-RXN.c; phosphatidylglycerol phosphate phosphatase; phosphatidylglycerophosphatase; phosphatidylglycerophosphate phosphohydrolase): H2O + L-1-PHOSPHATIDYL-GLYCEROL-P = Phosphate + L-1-PHOSPHATIDYL-GLYCEROL
- ModelSEED rxn20528 (phosphatidylglycerol phosphatase; PGP phosphatase; PGPPHOSPHA-RXN.e; phosphatidylglycerol phosphate phosphatase; phosphatidylglycerophosphatase; phosphatidylglycerophosphate phosphohydrolase): H2O + L-1-PHOSPHATIDYL-GLYCEROL-P = Phosphate + L-1-PHOSPHATIDYL-GLYCEROL
- ModelSEED rxn20529 (phosphatidylglycerol phosphatase; PGP phosphatase; PGPPHOSPHA-RXN.m; phosphatidylglycerol phosphate phosphatase; phosphatidylglycerophosphatase; phosphatidylglycerophosphate phosphohydrolase): H2O + L-1-PHOSPHATIDYL-GLYCEROL-P = Phosphate + L-1-PHOSPHATIDYL-GLYCEROL
- ModelSEED rxn20530 (phosphatidylglycerol phosphatase; PGP phosphatase; PGPPHOSPHA-RXN.p; phosphatidylglycerol phosphate phosphatase; phosphatidylglycerophosphatase; phosphatidylglycerophosphate phosphohydrolase): H2O + L-1-PHOSPHATIDYL-GLYCEROL-P = Phosphate + L-1-PHOSPHATIDYL-GLYCEROL
